A KEGG ortholog group

Pathways:
ABC transporters (map02010)

Functional classification:
KEGG Orthology (KO) > Brite Hierarchies > Protein families: signaling and cellular processes > Transporters
Transporters > ABC transporters, prokaryotic type > Mineral and organic ion transporters > Mannopine transporter

The ortholog described above: mannopine transport system permease protein
KEGG ortholog K11079
Symbol: attA2

Cross-references:
COG: COG1176
TC: 3.A.1.11.3

References:
Hong SB and Farrand SK. Functional role of the Ti plasmid-encoded catabolic mannopine cyclase in mannityl opine catabolism by Agrobacterium spp. J Bacteriol 176:3576-83 (1994) PMID:8206835
Oger P et al. Octopine-type Ti plasmids code for a mannopine-inducible dominant-negative allele of traR, the quorum-sensing activator that regulates Ti plasmid conjugal transfer. Mol Microbiol 27:277-88 (1998) PMID:9484884
Kim KS et al. Intracellular accumulation of mannopine, an opine produced by crown gall tumors, transiently inhibits growth of Agrobacterium tumefaciens. Mol Plant Microbe Interact 14:793-803 (2001) doi:10.1094/MPMI.2001.14.6.793
Matthysse AG et al. Requirement for genes with homology to ABC transport systems for attachment and virulence of Agrobacterium tumefaciens. J Bacteriol 178:5302-8 (1996) PMID:8752352
